Organism: Homo sapiens

## Subunits
Integrin alpha-IIb (ITGA2B, UniProt P08514). Integrin alpha-IIb/beta-3 is a receptor for fibronectin, fibrinogen, plasminogen, prothrombin, thrombospondin and vitronectin. It recognizes the sequence R-G-D in a wide array of ligands. It recognizes the sequence H-H-L-G-G-G-A-K-Q-A-G-D-V in fibrinogen gamma chain. Following activation integrin alpha- IIb/beta-3 brings about platelet/platelet interaction through binding of soluble fibrinogen. This step leads to rapid platelet aggregation which physically plugs ruptured endothelial cell surface
Integrin beta-3 (ITGB3, UniProt P05106)
Talin-1 (TLN1, UniProt Q9Y490). Probably involved in connections of major cytoskeletal structures to the plasma membrane. High molecular weight cytoskeletal protein concentrated at regions of cell-substratum contact and, in lymphocytes, at cell-cell contacts (By similarity).

Enzyme or complex: ITGA2b-ITGB3-TLN1 complex